Caption: The mechanism of the loss of cell polarity in CBDL rat lung. A, In the pulmonary microvasculature of normal rats, the cells are polarized. Endotheliocyte are arranged in a single layer and are regular in morphology. The cell polarity proteins are regular localized and the cell‐cell tight junctions are strong. PTEN and Cdc42 were in a relatively inactive state. B, In the pulmonary microvasculature of HPS rats, the cells were in a depolarized state. Cells are arranged in multiple layers and are irregularly shaped. The cell polarity proteins are broadly redistributed the cell‐cell tight junctions are weak. Cytokines from HPS rat serum induces the PTEN/AX2/Cdc42 signalling pathway, which promotes actin cytoskeleton disassembly in the lung. Cdc42, as a key upstream regulator, mediates the dysregulation of cell polarity and promotes cell migration and cell proliferation, thereby further participating in the formation process of PVR associated with HPS. Bpv(pic):PTEN inhibitor,Casin:Cdc42 inhibitor
Paper: Loss of cell polarity regulated by PTEN/Cdc42 enrolled in the process of Hepatopulmonary Syndrome. Jing Gao, et al. J Cell Mol Med. 2019 Aug;23(8):5542-5552. PMC6652928, Figure 7
Pathway figure: Mechanism of the loss of cell polarity in CBDL rat lung
